# MT1 receptor
Class: G protein-coupled receptor
Family: Melatonin receptors
Genes: human MTNR1A; mouse Mtnr1a; rat Mtnr1a

Ligands:
- Endogenous: melatonin (agonist, full agonist; pKi 9.1-9.7; human; PMID 12764576, 9089668, 2991499)
- Approved drug: agomelatine (agonist, full agonist, non-selective; pKi 10.0-10.4; human; PMID 12764576, 9618428)
- Approved drug: ramelteon (agonist, full agonist, non-selective; pKi 10.9; human; PMID 15695169)
- Approved drug: tasimelteon (agonist, full agonist, non-selective; pKi 9.5; human; PMID 19054552)
- 2-[125I]melatonin (agonist, full agonist; pKd 9.9-10.7; human; PMID 12764576, 9089668)
- 2-iodo-melatonin (agonist, full agonist; pKi 10.2-11.0; human; PMID 12764576, 2991499)
- 2-methoxy-α,β-didehydro-agomelatine (agonist, full agonist; pKi 10.5; human; PMID 23265885)
- 5-HEAT (agonist, full agonist; pKi 7.8; human; PMID 11068946)
- 6-Cl-MLT (agonist, full agonist; pKi 7.9-9.2; human; PMID 12764576, 9089668, 9618428, 2991499)
- 6-hydroxymelatonin (agonist, full agonist; pKi 8.9-9.2; human; PMID 10696085, 9089668, 9618428, 2991499)
- AAE-M-PBP-amine (agonist, partial agonist; pKi 8.9; human; PMID 22927210)
- CBOBNEA (agonist, partial agonist; pKi 9.3; human; PMID 20444610)
- EFPPEA (agonist, full agonist; pKi 10.2; human; PMID 21568291)
- GR 128107 (agonist, partial agonist; pKi 6.9; human; PMID 9089668, 10205014)
- GR 196429 (agonist, full agonist; pKi 9.4-9.9; human; PMID 10696085, 9618428)
- ICOA-13 (agonist, partial agonist, non-selective; pKi 5.0; human; PMID 28493341)
- IIK7 (agonist, full agonist; pKi 8.3; human; PMID 10737738)
- LY 156735 (agonist, full agonist; pKi 10.1; human; PMID 15302228)
- S24014 (agonist, partial agonist; pKi 7.5; human; PMID 12764576)
- S24773 (agonist, full agonist; pKi 7.1; human; PMID 12764576)
- S26284 (agonist, partial agonist; pKi 8.5-9.2; human; PMID 12764576)
- UCM 793 (agonist, full agonist; pKi 9.1; human; PMID 18052314)
- UCM1341 (agonist; pKi 9.1; human; PMID 30126274)
- UCSF3384 (agonist, inverse agonist; pEC50 7.9; human; PMID 32040955)
- UCSF4226 (agonist; pEC50 6.8; human; PMID 32040955)
- [125I]SD6 (agonist, full agonist; pKd 10.9; human; PMID 23698757)
- [125I]SD6 (agonist, full agonist, non-selective; pKd 11.0; human; PMID 23698757, 26759496)
- [3H]melatonin (agonist, full agonist; pKd 9.4-9.9; human; PMID 10696085)
- difluoroagomelatine (agonist, full agonist; pKi 10.5; human; PMID 22301214)
- 4P-PDOT (antagonist; pKi 6.2-7.2; human; PMID 12764576, 9089668, 9737724)
- AZD7325 (antagonist; pIC50 6.9; human)
- K185 (antagonist; pKi 7.2; human; PMID 10737738)
- S20928 (antagonist; pKi 6.4-6.9; human; PMID 12764576)
- S22153 (antagonist; pKi 7.8-8.1; human; PMID 12764576)
- S26131 (antagonist; pKi 8.4-9.3; human; PMID 12764576)
- UCM 549 (antagonist; pKi 7.6-8.2; human; PMID 15293992, 17907131)
- UCM 724 (antagonist; pKi 6.9; human; PMID 17907131)
- UCSF7447 (antagonist, inverse agonist, selective; pEC50 7.3; human; PMID 32040955)
- luzindole (antagonist; pKi 6.2-6.8; human; PMID 10696085, 12764576, 9089668, 2843633)